belinostat
organism not stated, Comparative Toxicogenomics Database, MeSH C487081

Effects on cell and tissue processes:
- belinostat results in decreased histone deacetylase activity (PMID 21650221)
- belinostat results in increased negative regulation of histone deacetylase activity (PMID 33290829)
